Organism: Clostridium botulinum A str. ATCC 3502
Source: RegPrecise 3
Regulator type: RNA regulatory element
Size: 1 genes in 1 operons
Method: comparative genomics reconstruction; positions are relative to the first gene's start codon

Regulated operons:
- thrZ. Element: TTTATAAACTATGAA... at -271 (score 113.4). Genes: thrZ (CBO3138): Threonyl-tRNA synthetase (EC 6.1.1.3).

Regulon: T-box(Thr) regulon
Biological process: Amino acid metabolism
Effector: Thr-tRNA
Regulator family: RF00230
Regulog: T-box(Thr) - Clostridiaceae
